formylmethanofuran dehydrogenase subunit C
KEGG ortholog K00202
Symbol: fwdC, fmdC
EC: 1.2.7.12

Reactions catalysed
Formylmethanofuran + 2 Oxidized ferredoxin + H2O <=> Methanofuran + 2 Reduced ferredoxin + CO2 + 2 H+ (R03015)
Formylmethanofuran + H2O <=> Formate + Methanofuran (R08060)
Formylmethanofuran + 2 Oxidized ferredoxin + H2O <=> Methanofuran + 2 Reduced ferredoxin + CO2 + 2 H+ (R11743)

Pathways
Methane metabolism (map00680)
Metabolic pathways (map01100)
Microbial metabolism in diverse environments (map01120)
Carbon metabolism (map01200)

Modules
Methanogenesis, CO2 => methane (M00567)

Functional classification
Enzymes > 1. Oxidoreductases > 1.2  Acting on the aldehyde or oxo group of donors > 1.2.7  With an iron-sulfur protein as acceptor > 1.2.7.12  formylmethanofuran dehydrogenase

Cross-references
COG: COG2218
GO: 0018493

References
Hochheimer A et al. The tungsten formylmethanofuran dehydrogenase from Methanobacterium thermoautotrophicum contains sequence motifs characteristic for enzymes containing molybdopterin dinucleotide. Eur J Biochem 234:910-20 (1995) PMID:8575452
Vorholt JA et al. A polyferredoxin with eight [4Fe-4S] clusters as a subunit of molybdenum formylmethanofuran dehydrogenase from Methanosarcina barkeri. Eur J Biochem 236:309-17 (1996) PMID:8617280
Bertram PA et al. Formylmethanofuran dehydrogenases from methanogenic Archaea. Substrate specificity, EPR properties and reversible inactivation by cyanide of the molybdenum or tungsten iron-sulfur proteins. Eur J Biochem 220:477-84 (1994) PMID:8125106
